MNXR156640: R 3 Hydroxy 6acetylthiohexanoic acid exchange

Reaction: 3 Hydroxy 6acetylthiohexanoic acid (MNXM1092435) [side 1] = 3 Hydroxy 6acetylthiohexanoic acid (MNXM1092435) [side 2]
Mass and charge balanced. Transport between compartments.
Compounds:
- 3 Hydroxy 6acetylthiohexanoic acid (MNXM1092435; biggM:R_3h6atha)

The same reaction in each source database:
- BiGG EX_R_3h6atha_e (R 3 Hydroxy 6acetylthiohexanoic acid exchange): 3 Hydroxy 6acetylthiohexanoic acid [model boundary] = 3 Hydroxy 6acetylthiohexanoic acid [extracellular]
- BiGG RHAT60tex (R 3 Hydroxyacetylthio acid transport diffusion C60 extracellularperiplasm): 3 Hydroxy 6acetylthiohexanoic acid [extracellular] = 3 Hydroxy 6acetylthiohexanoic acid [periplasm]
- BiGG RHAT60tpp (R 3 Hydroxyacetylthio acid transport diffusion C60 periplasm): 3 Hydroxy 6acetylthiohexanoic acid [cytosol] = 3 Hydroxy 6acetylthiohexanoic acid [periplasm]
